Type: synthetic organic

Targets:
- LPA1 receptor [LPAR1] (agonist; pKi 8.3; human; PMID 32409422)
- LPA1 receptor [LPAR1] (agonist; pEC50 6.3; human; PMID 32409422)
- LPA2 receptor [LPAR2] (agonist; pKi 8.7; human; PMID 32409422)
- LPA2 receptor [LPAR2] (agonist; pEC50 7.5; human; PMID 32409422)
- LPA3 receptor [LPAR3] (agonist; pEC50 7.7; human; PMID 32409422)

Ligand: CpY